Relations of Homo sapiens TMEM174 in Comparative Toxicogenomics Database, through Pathway Commons

TMEM174 is affected by 2-palmitoylglycerol [PMID 37199045]; benzo[a]pyrene [PMID 27901495]; copper(II) sulfate [PMID 19549813]; methylmercury chloride [PMID 28001369]; naphthoquinone [PMID 23811387]; propanal [PMID 26079696].